EC 1.14.21.2: (S)-cheilanthifoline synthase (BRENDA)
Synonyms: (S)-scoulerine oxidase (methylenedioxy-bridge-forming), cheilanthifoline synthase, CYP719A13, CYP719A14, CYP719A5, EC 1.1.3.33, S-cheilanthifoline synthase, synthase, (S)-cheilanthifoline